MMP3: innate immunity interactions
Curated in InnateDB. Organism: Homo sapiens.

- MMP3 physically associates with NFKB1 (physical association; NFKB1 DNA). anti tag coimmunoprecipitation, epithelial cell, embryonic kidney cell line, PMID 24416274
- MMP3 physically associates with RELA (physical association). anti tag coimmunoprecipitation, epithelial cell, embryonic kidney cell line, PMID 24416274